MNXR144717: isohexadecanoyl-UDP-glucosyltransferase (monoglucosyl)

Reaction: UDP + Monoglucosyl-1,2 diisohexadecanoylglycerol = UDP-alpha-D-glucose + 1,2-Diisohexadecanoyl-sn-glycerol
Not balanced or not checked.
Compounds:
- UDP (MNXM1102128; chebi:58223), C9H11N2O12P2, charge -3, SMILES O=C1C=CN([C@@H]2O[C@H](COP(=O)([O-])OP(=O)([O-])[O-])[C@@H](O)[C@H]2O)C(=O)N1
- Monoglucosyl-1,2 diisohexadecanoylglycerol (MNXM7538; seedM:cpd15745)
- UDP-alpha-D-glucose (MNXM1364019; chebi:58885), C15H22N2O17P2, charge -2, SMILES O=C1C=CN([C@@H]2O[C@H](COP(=O)([O-])OP(=O)([O-])O[C@H]3O[C@H](CO)[C@@H](O)[C@H](O)[C@H]3O)[C@@H](O)[C@H]2O)C(=O)N1
- 1,2-Diisohexadecanoyl-sn-glycerol (MNXM7959; seedM:cpd15706)

The same reaction in each source database:
- ModelSEED rxn10288 (isohexadecanoyl-UDP-glucosyltransferase (monoglucosyl)): UDP-glucose + 1,2-Diisohexadecanoyl-sn-glycerol = UDP + Monoglucosyl-1,2 diisohexadecanoylglycerol
